Eicosapentaenoic Acid
Sus scrofa, Comparative Toxicogenomics Database, MeSH D015118

Interactions in context:
- [2,2'-azobis(2-amidinopropane) results in increased oxidation of Eicosapentaenoic Acid] inhibits the reaction [3,4,3',4'-tetrachlorobiphenyl results in increased expression of CCL2 mRNA] (PMID 21130106)
- [2,2'-azobis(2-amidinopropane) results in increased oxidation of Eicosapentaenoic Acid] inhibits the reaction [3,4,3',4'-tetrachlorobiphenyl results in increased expression of CCL2 protein] (PMID 21130106)

Effects on cell and tissue processes:
- [Dietary Fats affects long-chain fatty acid metabolic process] which results in decreased abundance of Eicosapentaenoic Acid, in Ileum (PMID 31360149)
- [Dietary Fats affects long-chain fatty acid metabolic process] which results in increased abundance of Eicosapentaenoic Acid, in Colon (PMID 31360149)
- [Sodium Glutamate affects long-chain fatty acid metabolic process] which results in increased abundance of Eicosapentaenoic Acid, in Cecum (PMID 31360149)
